Drug pathways
Disease pathways at the Rat Genome Database Pathway Portal: genes in context—a network approach to understanding the molecular mechanisms of disease. Victoria Petri, et al. Hum Genomics. 2014;8(1):17-17. PMC4191248, F7

Drug pathways. (A) The overall drug pathway for axitinib with associated pharmacokinetics and pharmacodynamics pathways and targeted pathways. (B) The interactive pathway diagram for the drug cisplatin.
